# EEF1A1
Type: protein
Organism: Homo sapiens
Identifier: P68104
Protein name: Elongation factor 1-alpha 1

Targets:
EEF1A1 up-regulates Translational_elongation (phenotype) (indirect). PMID 23699257
EEF1A1 up-regulates the activity of SP1 by binding. PMID 37973952
EEF1A1 is a component of EEF1A:GTP:aa-tRNA (complex). PMID 8722040
EEF1A1 is a component of mTORC2 (complex). PMID 25628925
EEF1A1 up-regulates Ala-tRNA(Ala) (small molecule) by relocalization. PMID 23699257
EEF1A1 up-regulates Arg-tRNA(Arg) (small molecule) by relocalization. PMID 23699257
EEF1A1 up-regulates Asn-tRNA(Asn) (small molecule) by relocalization. PMID 23699257
EEF1A1 up-regulates Asp-tRNA(Asp) (small molecule) by relocalization. PMID 23699257
EEF1A1 up-regulates Cys-tRNA(Cys) (small molecule) by relocalization. PMID 23699257
EEF1A1 up-regulates Gln-tRNA(Gln) (small molecule) by relocalization. PMID 23699257
EEF1A1 up-regulates Glu-tRNA(Glu) (small molecule) by relocalization. PMID 23699257
EEF1A1 up-regulates Gly-tRNA(Gly) (small molecule) by relocalization. PMID 23699257
EEF1A1 up-regulates His-tRNA(His) (small molecule) by relocalization. PMID 23699257
EEF1A1 up-regulates Ile-tRNA(Ile) (small molecule) by relocalization. PMID 23699257
EEF1A1 up-regulates Leu-tRNA(Leu) (small molecule) by relocalization. PMID 23699257
EEF1A1 up-regulates Lys-tRNA(Lys) (small molecule) by relocalization. PMID 23699257
EEF1A1 up-regulates Met-tRNA(Met) (chemical) by relocalization. PMID 23699257
EEF1A1 up-regulates Phe-tRNA(Phe) (small molecule) by relocalization. PMID 23699257
EEF1A1 up-regulates Pro-tRNA(Pro) (small molecule) by relocalization. PMID 23699257
EEF1A1 up-regulates Ser-tRNA(Ser) (small molecule) by relocalization. PMID 23699257
EEF1A1 up-regulates Thr-tRNA(Thr) (small molecule) by relocalization. PMID 23699257
EEF1A1 up-regulates Trp-tRNA(Trp) (small molecule) by relocalization. PMID 23699257
EEF1A1 up-regulates Tyr-tRNA(Tyr) (small molecule) by relocalization. PMID 23699257
EEF1A1 up-regulates Val-tRNA(Val) (small molecule) by relocalization. PMID 23699257